GOR1 (SGD:S000005218)
GO-CAM causal activity model. Organism: Saccharomyces cerevisiae S288C.

Annotated activities:
- GOR1 has glyoxylate reductase (NADH) activity [mutant phenotype: PMID 17173333]
- GOR1 acts in glyoxylate catabolic process [mutant phenotype: PMID 17173333]
Other statements:
- GOR1 (located in cytoplasm) [high throughput direct assay: PMID 14562095]
- GOR1 (located in mitochondrion) [high throughput direct assay: PMID 16823961]
- GOR1 (located in nucleus) [high throughput direct assay: PMID 14562095]